L-leucine biosynthesis in Mycolicibacterium paratuberculosis (strain ATCC BAA-968 / K-10) (Mycobacterium paratuberculosis)

Class: Amino-acid biosynthesis

Sub-pathway: L-leucine from 3-methyl-2-oxobutanoate
Step 2 of 4: 3-isopropylmalate dehydratase large subunit, gene leuC (MAP_3026c), UniProt Q73VI7, EC 4.2.1.33
  (2R,3S)-3-isopropylmalate = (2S)-2-isopropylmalate [RHEA:32287]
  Cofactors: [4Fe-4S] cluster
  Function: Catalyzes the isomerization between 2-isopropylmalate and 3-isopropylmalate, via the formation of 2-isopropylmaleate.
  Evidence for the pathway: by sequence model
Step 2 of 4: 3-isopropylmalate dehydratase small subunit, gene leuD (MAP_3025c), UniProt Q73VI8, EC 4.2.1.33
  (2R,3S)-3-isopropylmalate = (2S)-2-isopropylmalate [RHEA:32287]
  Function: Catalyzes the isomerization between 2-isopropylmalate and 3-isopropylmalate, via the formation of 2-isopropylmaleate.
  Evidence for the pathway: by sequence model
Step 3 of 4: 3-isopropylmalate dehydrogenase, gene leuB (MAP_3032c), UniProt Q73VI1, EC 1.1.1.85
  (2R,3S)-3-isopropylmalate + NAD(+) = 4-methyl-2-oxopentanoate + CO2 + NADH [RHEA:32271]
  Cofactors: Mg(2+), Mn(2+)
  Location: Cytoplasm
  Evidence for the pathway: by sequence model
